Maleates
Homo sapiens, Comparative Toxicogenomics Database, MeSH D008298

Maleates results in decreased phosphorylation of protein:
- AKT1, EIF4EBP1, GSK3B, MTOR, RPS6KB1 (PMID 21976531)

Maleates results in decreased expression of protein:
- CCND1, SQSTM1 (PMID 21976531)

Maleates analog results in increased activity of protein:
- ABCC1 (PMID 16364236)

Maleates results in increased expression of protein:
- MAP1LC3B (PMID 21976531)

Interactions in context:
- Maleates analog promotes the reaction [ABCC1 protein results in increased secretion of 2',7'-bis-(carboxypropyl)-5(6)-carboxyfluorescein] (PMID 16364236)
- ATG5 mutant form inhibits the reaction [Maleates results in increased expression of MAP1LC3B protein] (PMID 21976531)
